Relations of Homo sapiens AGTRAP in Comparative Toxicogenomics Database, through Pathway Commons
Pathway Commons computed the links between genes from records about chemicals. Many just mean that two genes share a chemical or a treatment in the cited papers.

AGTRAP has its expression controlled by AGT; BCL2.
AGTRAP is affected by Flavonoids analog [PMID 23994555]; Resveratrol [PMID 24454499]; aflatoxin B1 [PMID 20106945, 30157460]; all-trans-retinoic acid [PMID 33167477]; bisphenol A [PMID 34186270]; bortezomib [PMID 20977926]; cisplatin [PMID 27392435]; coumestrol [PMID 19167446]; cyclosporin A [PMID 20106945]; diuron [PMID 35967413]; ethanol [PMID 29432896]; ethyl methanesulfonate [PMID 23649840]; formaldehyde [PMID 23649840]; glycidyl methacrylate [PMID 36641056]; ivermectin [PMID 32959892]; methotrexate [PMID 24449571]; methyl methanesulfonate [PMID 23649840]; paracetamol [PMID 21420995, 33387578]; rotenone [PMID 25446015, 29955902]; sunitinib [PMID 31533062]; tris(2-butoxyethyl) phosphate [PMID 29024780]; urethane [PMID 28818685]; valproic acid [PMID 23179753, 25064622, 25979313, 27188386].